Relations of Homo sapiens ADAM19 in Comparative Toxicogenomics Database, through Pathway Commons
Pathway Commons computed the links between genes from records about chemicals. Many just mean that two genes share a chemical or a treatment in the cited papers.

ADAM19 has its expression controlled by ESR2 [PMID 19059307]; INS [PMID 28628672]; TGFB1 [PMID 30165855].
ADAM19 is affected by (-)-epigallocatechin 3-gallate [PMID 22079256]; 17beta-estradiol [PMID 30165855]; 2,3,7,8-tetrachlorodibenzodioxine [PMID 14761676]; 3,3',5-triiodo-L-thyronine [PMID 14761676]; 3-isobutyl-1-methyl-7H-xanthine [PMID 28628672]; 5-aza-2'-deoxycytidine [PMID 23300844]; CGP 52608 [PMID 28238834]; N(alpha)-methyl-L-tryptophan [PMID 31054353]; N-Nitrosopyrrolidine [PMID 32234424]; Nicotine [PMID 23825647]; O-methyleugenol [PMID 32234424]; S-(1,2-dichlorovinyl)-L-cysteine [PMID 35811015]; Zinc deficiency [PMID 22171008]; acrylamide [PMID 32763439]; aflatoxin B1 [PMID 30157460]; aldehyde [PMID 25014914]; all-trans-retinoic acid [PMID 23724009, 23830798]; benzo[a]pyrene [PMID 32234424]; beta-naphthoflavone [PMID 32858204]; bis(2-ethylhexyl) phthalate [PMID 31163220]; bisphenol A [PMID 29275510, 32145629, 32156529, 38074096]; butanal [PMID 26079696]; calcitriol [PMID 16002434]; carbamazepine [PMID 25979313]; cisplatin [PMID 23300844, 27392435].
ADAM19 is affected by copper(II) sulfate [PMID 19549813]; cyclosporin A [PMID 25562108, 27989131]; cytarabine [PMID 21198554]; dexamethasone [PMID 28628672]; doxorubicin [PMID 18510171, 29803840]; hydroquinone O-beta-D-glucopyranoside [PMID 17103032]; indometacin [PMID 28628672]; irinotecan [PMID 18927307]; lipopolysaccharide [PMID 35811015]; methyl methanesulfonate [PMID 23649840]; nickel atom [PMID 25583101]; oxaliplatin [PMID 16510598]; ozone [PMID 35430440]; paracetamol [PMID 21420995, 33387578]; pentanal [PMID 26079696]; potassium chromate [PMID 22079256]; propanal [PMID 26079696]; raloxifene hydrochloride [PMID 19059307]; sodium arsenite [PMID 16014739, 28589171, 34032870]; sunitinib [PMID 31533062]; tamoxifen [PMID 19059307]; temozolomide [PMID 31758290]; tert-butyl hydroperoxide [PMID 15336504]; testosterone [PMID 33359661, 34719554]; toluene [PMID 26717081].
ADAM19 is affected by tris(2-butoxyethyl) phosphate [PMID 29024780]; valproic acid [PMID 23179753, 28001369, 29154799]; zoledronic acid [PMID 24714768].
ADAM19 is in a complex with RORA.